EC 2.1.1.369: [histone H3]-lysine(27) N-methyltransferase

Class: Transferases (EC 2.-.-.-) > Transferring one-carbon groups (EC 2.1.-.-) > Methyltransferases (EC 2.1.1.-)
Reaction catalysed:
- L-lysyl(27)-[histone H3] + S-adenosyl-L-methionine = N(6)-methyl-L-lysyl(27)-[histone H3] + S-adenosyl-L-homocysteine + H(+)
Rhea reactions: L-lysyl(27)-[histone H3] + S-adenosyl-L-methionine = N(6)-methyl-L-lysyl(27)-[histone H3] + S-adenosyl-L-homocysteine + H(+) (RHEA:60296)
Comments:
- This entry describes enzymes that methylate the L-lysine-27 residue of histone H3 only once, generating a monomethylated form.
- This modification influences the binding of chromatin-associated proteins.
- The methylation of lysine-27 leads to transcriptional repression of the affected target genes. cf. EC 2.1.1.356 and EC 2.1.1.371.

Swiss-Prot proteins (4 in 3 organisms):
- Arabidopsis thaliana (Mouse-ear cress): ATXR5 (Q8VZJ1), ATXR6 (Q9FNE9)
- Nicotiana tabacum (Common tobacco): SUVH1 (Q93YF5)
- Ricinus communis (Castor bean): ATXR5 (B9RU15)
